Relations of Homo sapiens CASP2 in PhosphoSitePlus, through Pathway Commons

CASP2 has its phosphorylation controlled by CSNK2A1 [PMID 16193064, 19651622, 21712546, 23186163, 23749302]; PRKDC [PMID 19203584, 28943433].